MNXR159903: O-antigen group O:30 polymerase yielding a very long O antigen chain length (100 repeat units)

Reaction: Periplasmic O antigen group O:30 polysaccharide with a very long chain length (100 repeat units) (MNXM1092318) + 99 undecaprenyl diphosphate (MNXM1364680) = 100 Periplasmic O antigen group O:30 repeat unit on undecaprenyl diphosphate carrier (MNXM1094386)
Not balanced or not checked.
Compounds:
- Periplasmic O antigen group O:30 polysaccharide with a very long chain length (100 repeat units) (MNXM1092318; biggM:OA30_VL)
- undecaprenyl diphosphate (MNXM1364680; chebi:53042), C55H92O7P2, charge 0, SMILES CC(C)=CCCC(C)=CCCC(C)=CCCC(C)=CCCC(C)=CCCC(C)=CCCC(C)=CCCC(C)=CCCC(C)=CCCC(C)=CCCC(C)=CCOP(=O)(O)OP(=O)(O)O
- Periplasmic O antigen group O:30 repeat unit on undecaprenyl diphosphate carrier (MNXM1094386; biggM:udcdpglcnac_b1_3_glc_a1_4_fuc_a1_3_acper)

The same reaction in each source database:
- BiGG OA30PVL (O-antigen group O:30 polymerase yielding a very long O antigen chain length (100 repeat units)): 99 Undecaprenyl diphosphate + Periplasmic O antigen group O:30 polysaccharide with a very long chain length (100 repeat units) = 100 Periplasmic O antigen group O:30  repeat unit on undecaprenyl diphosphate carrier
